Pathway figure: Relevance of Trehalose in Pathogenicity: Some General Rules, Yet Many Exceptions
Paper: Relevance of Trehalose in Pathogenicity: Some General Rules, Yet Many Exceptions. Hélène Tournu, et al. PLoS Pathog. 2013 Aug;9(8):e1003447. PMC3744402, F1

Caption: Pathways of trehalose synthesis are highlighted in black, and pathways of degradation in grey. Major conserved enzymes are included. The TPS/TPP (OtsAB) is a two-step pathway. Glucose 6-phosphate and UDP-glucose are converted into trehalose 6-phosphate (T6P) by the trehalose 6-phosphate synthase enzymes. T6P is then converted into trehalose by the T6P phosphatase enzymes. The TreYZ pathway yields trehalose from glucans. The first step, operated by TreY (maltooligosyltrehalose synthase), mediates the inversion of the reducing-end glucosyl residue of α-1,4 glucan into α, α-1,1-linked non-reducing trehalosyl disaccharide end. This is followed by the cleavage of free trehalose from the glucan chain by TreZ enzyme (maltooligosyltrehalose trehalohydrolase). The TreS pathway consists of the trehalose synthase enzyme (TreS), and converts trehalose into maltose and vice versa. The TreS and the GlgE pathways are linked by the Pep2 enzyme, a maltokinase, that converts maltose into maltose 1-phosphate. The novel GlgE pathway converts trehalose via the TreS pathway into glucans and glycogen in Mycobacterium tuberculosis . From maltose 1-phosphate, the essential maltosyl-transferase GlgE extends glucan chains, and the essential GlgB enzyme introduces α-1,6-linked branches to linear glucans. The TreBC operon consists of TreB, the trehalose PTS permease, which transports extracellular trehalose inside the cells and converts it into T6P. T6P is then converted into glucose 6-phosphate and glucose by TreC enzymes encoding T6P hydrolases. Trehalase enzymes degrade trehalose into two molecules of glucose, and have been categorized as cytoplasmic (or neutral) and extracellular (or acid) enzymes. The role of the TreP and TreT pathways in pathogenicity has not been demonstrated thus far. The TreP pathway is the reversible hydrolysis of trehalose in presence of inorganic phosphate by the trehalose phosphorylase enzyme (TreP). The reversible TreT pathway consists of the formation of trehalose and ADP from ADP-glucose and glucose by the trehalose glycosyltransferring synthase enzyme (TreT). Ac, Archea; B, Bacteria; F, Fungi; P, Plants; Ap, Arthropods; Pr, Protists. * Trehalase is present in all kingdoms, including mammals.
